Possible Homo sapiens genes, matched automatically to the figure's text: PALM, APC, LAT, LCK, FYN, ZAP70, SAMD9L

Caption: The study of lymphocyte activation requires observation of samples that vary in size over six orders of magnitude. This figure shows the T cell receptor (TCR)-mediated signalling pathway and microscopy techniques used at three levels of sample size. a | In whole organisms or intact tissues, encounters between lymphocytes and antigen-presenting cells (APCs) can be studied in situ using two-photon laser scanning microscopy (TPLSM). The specimen size is tens of millimetres. b | Cell–cell interactions and many subcellular details can be monitored using a large number of conventional microscopy techniques. These samples are typically several micrometres in size, but some details are at the diffraction limit of light scale. c | To observe molecular detail, high- and super-resolution imaging techniques are required. The samples here are individual molecules, only a few nanometres in size. DIC, differential interference contrast; LAT, linker for activation of T cells; PALM, photoactivated localization microscopy; SEM, scanning electron microscopy; SIM, structured illumination microscopy; STED, stimulated emission depletion; TEM, transmission electron microscopy; TIRF, total internal reflection fluorescence; ZAP70, ζ-chain-associated protein kinase of 70kDa.
Paper: Imaging techniques for assaying lymphocyte activation in action. Lakshmi Balagopalan, et al. Nat Rev Immunol. ;11(1):21-33. PMC3403683, Figure 1
Pathway figure: T cell receptor (TCR)-mediated signalling pathway
